DNA polymerase epsilon catalytic subunit A (POLE, UniProt Q07864)

Organism: Homo sapiens
EC: 2.7.7.7

Function
Participates in DNA repair and in chromosomal DNA replication.